Reaction: Monoethylglycinexylidide <=> 3-Hydroxymonoethylglycinexylidide
KEGG reaction R08298

Equation
Monoethylglycinexylidide <=> 3-Hydroxymonoethylglycinexylidide

Compounds
* Monoethylglycinexylidide (C16561, C12H18N2O)
* 3-Hydroxymonoethylglycinexylidide (C16572, C12H18N2O2)

Substrate-product pairs
* Monoethylglycinexylidide / 3-Hydroxymonoethylglycinexylidide (RC00046)

Pathways
* Drug metabolism - cytochrome P450 (map00982)

Comment
* unclear reaction
* incomplete reaction
